Pathway: L-tryptophan biosynthesis
Organism: Coprinopsis cinerea (strain Okayama-7 / 130 / ATCC MYA-4618 / FGSC 9003) (Inky cap fungus) (Hormographiella aspergillata)

Class: Amino-acid biosynthesis

Sub-pathway: L-tryptophan from chorismate
Step 5 of 5: Tryptophan synthase, gene TRP-1, UniProt A8NEP3, EC 4.2.1.20
  (1S,2R)-1-C-(indol-3-yl)glycerol 3-phosphate + L-serine = D-glyceraldehyde 3-phosphate + L-tryptophan + H2O [RHEA:10532]
  Cofactors: pyridoxal 5'-phosphate
